Organism: Homo sapiens

Regulation collected from pathway and interaction resources:
SMO (Protein smoothened) activates [this gene product] [SIGNOR; PMID 16885213, 17251915, 23074268]
FZD3 (Frizzled-3) activates [this gene product] [SIGNOR; PMID 17251915]
PTGER3 (Prostaglandin E2 receptor EP3 subtype) activates [this gene product] [SIGNOR; PMID 12038972]
TGFBR1 (TGF-beta receptor type-1) acts on [this gene product] [HPRD, PhosphoPoint; PMID 15761153]
Binding partners, no direction known: GNG10 [HINT, Lit-BM-17; PMID 22940628, 33961781, 19168127]; GNG2 [HINT, Lit-BM-17; PMID 16301321, 22940628, 33961781, 10339615, 19168127, 19376773, 9789084]; GNG3 [HINT, HPRD, Lit-BM-17; PMID 7822269, 8550614, 8636150, 19168127]; GNG4 [HINT, HPRD, Lit-BM-17; PMID 16884933, 8636150, 19168127]; GNG5 [HINT, HPRD, Lit-BM-17; PMID 22940628, 33961781, 8636150, 19168127]; GNG7 [HPRD, Lit-BM-17; PMID 8636150, 19168127]; GNGT1 [DIP, HINT; PMID 8636150, 33961781]

Intercellular roles and location: adhesion, cell adhesion, intracellular, plasma membrane
NetPath pathways: Corticotropin-releasing hormone (CRH)

Target: GNB3
Identifier: P16520
Protein name: Guanine nucleotide-binding protein G(I)/G(S)/G(T) subunit beta-3